Reaction catalysed:
- (2Z,4E)-2-hydroxy-6-oxonona-2,4-dienedioate + H2O = (2Z)-2-hydroxypenta-2,4-dienoate + succinate + H(+)
- (2Z,4E,7E)-2-hydroxy-6-oxonona-2,4,7-trienedioate + H2O = (2Z)-2-hydroxypenta-2,4-dienoate + fumarate + H(+)
Rhea reactions: (2Z,4E)-2-hydroxy-6-oxonona-2,4-dienedioate + H2O = (2Z)-2-hydroxypenta-2,4-dienoate + succinate + H(+) (RHEA:34187); (2Z,4E,7E)-2-hydroxy-6-oxonona-2,4,7-trienedioate + H2O = (2Z)-2-hydroxypenta-2,4-dienoate + fumarate + H(+) (RHEA:34191)
Pathways recorded on its proteins:
- Aromatic compound metabolism; 3-phenylpropanoate degradation (22)

Swiss-Prot proteins (22 in 20 organisms):
- Burkholderia vietnamiensis (strain G4 / LMG 22486) (Burkholderia cepacia (strain R1808)): mhpC (A4JPX5)
- Comamonas testosteroni (Pseudomonas testosteroni): mhpC (Q8KZP5)
- Cupriavidus pinatubonensis (strain JMP 134 / LMG 1197) (Cupriavidus necator (strain JMP 134)): mhpC (Q476M7)
- Dechloromonas aromatica (strain RCB): mhpC1 (Q47HL4), mhpC2 (Q47GC1)
- Escherichia coli (strain 55989 / EAEC): mhpC (B7L505)
- Escherichia coli (strain K12 / DH10B): mhpC (B1XBJ6)
- Escherichia coli (strain K12): mhpC (P77044)
- Escherichia coli (strain SE11): mhpC (B6HZX5)
- Escherichia coli O139:H28 (strain E24377A / ETEC): mhpC (A7ZI96)
- Escherichia coli O157:H7: mhpC (Q8X5K0)
- Escherichia coli O17:K52:H18 (strain UMN026 / ExPEC): mhpC (B7N8Q6)
- Escherichia coli O7:K1 (strain IAI39 / ExPEC): mhpC (B7NK06)
- Escherichia coli O8 (strain IAI1): mhpC (B7M2Z7)
- Escherichia coli O81 (strain ED1a): mhpC (B7MPB6)
- Escherichia coli O9:H4 (strain HS): mhpC (A7ZWZ6)
- Klebsiella pneumoniae subsp. pneumoniae (strain ATCC 700721 / MGH 78578): mhpC (A6TAC7)
- Paraburkholderia phymatum (strain DSM 17167 / CIP 108236 / LMG 21445 / STM815) (Burkholderia phymatum): mhpC (B2JQW2)
- Paraburkholderia xenovorans (strain LB400): mhpC (Q13QH4)
- Pseudomonas putida (Arthrobacter siderocapsulatus): mhpC1 (Q49KF8), mhpC2 (Q400K3)
- Pseudomonas sp: mhpC (Q52532)

This is EC 3.7.1.14, 2-hydroxy-6-oxonona-2,4-dienedioate hydrolase.
Class: Hydrolases (EC 3.-.-.-) > Acting on carbon-carbon bonds (EC 3.7.-.-) > In ketonic substances (EC 3.7.1.-)
Comments:
- This enzyme catalyzes a step in a pathway of phenylpropanoid compounds degradation.
- The first step of the enzyme mechanism involves a reversible keto-enol tautomerization.
- Formerly EC 3.7.1.n1.
